Pathway figure: Some examples of lncRNA mechanisms that unfold in the cytoplasmic compartment
Paper: The Regulatory Roles of Long Noncoding RNAs in Acute Myeloid Leukemia. Michelle Ng, et al. Front Oncol. 2019;9:570. PMC6629768, F1
Possible Homo sapiens genes, matched automatically to the figure's text: HOTAIRM1, UCA1, E2F1, DRAM2, ULK1

Caption: Some examples of lncRNA mechanisms that unfold in the cytoplasmic compartment. Dashed lines specify pathways that are reduced upon lncRNA expression, whereas solid lines indicate outcomes of lncRNA expression. The examples are ordered in a counterclockwise manner. (A) HOTAIRM1 acts as a decoy for miR-20a, miR-106b, and miR-125b in NB-4 cells, titrating them away from mRNAs that encode regulators of autophagy, and thereby enhancing the degradation of PML-RARA oncoprotein through this pathway. HOTAIRM1 also modulates the expression of HOXA genes and of cell surface lineage markers CD11c and CD49d through an undetermined mechanism. (B) In contrast to wild-type CEBPα, truncated CEBPα-p30 transactivates the UCA1 promoter in AML cells with CEBPα mutations. The UCA1 transcript functions as a sponge on miR-125a and miR-126 and additionally competes with the p27kip1 mRNA for stabilizing interactions with hnRNP I. (C) PU.1-AS lncRNAs are polysome associated and interfere with PU.1 protein expression by competitively binding the translation initiating factor eIF4A.
